Reaction: 2 H(+) + Protein histidine + phosphoenolpyruvate = pyruvate + Protein N-phosphohistidine
Mass and charge balanced.

The same reaction in each source database:
- SABIO-RK: Phosphoenolpyruvate + Protein histidine = Pyruvate + Protein N-phosphohistidine

Names: phosphoenolpyruvate--protein phosphotransferase
EC numbers: 2.7.3.9 (phosphoenolpyruvate--protein phosphotransferase)
Source identifiers: SABIO-RK 102
MetaNetX MNXR129508
